Ligand: FGF13
Organism: Homo sapiens
Protein name: Fibroblast growth factor 13

Receptors in cell-cell communication lists:
- SCN5A (Sodium channel protein type 5 subunit alpha): listed by Baccin 2019 (via LIANA), CellTalkDB, Cellinker (via LIANA), EMBRACE (via LIANA), LIANA consensus, LRdb, NicheNet v2, OmniPath ligrecextra, Ramilowski 2015, connectomeDB2020, iTALK; secreted ligand; literature supported; inhibition; growth factor; PMID 21817159, 22705208, 20679355, 33961781
- SCN8A (Sodium channel protein type 8 subunit alpha): listed by Baccin 2019 (via LIANA), CellTalkDB, Cellinker (via LIANA), EMBRACE (via LIANA), LIANA consensus, LRdb, NicheNet v2, OmniPath ligrecextra, Ramilowski 2015, connectomeDB2020, iTALK; secreted ligand; literature supported; inhibition; growth factor; PMID 15282281, 20679355
- FGFR1 (Fibroblast growth factor receptor 1): listed by CellTalkDB, EMBRACE (via LIANA), LIANA consensus, LRdb, NicheNet v1, NicheNet v2, OmniPath ligrecextra, Pavlicev 2017, Ramilowski 2015, iTALK; putative; growth factor; PMID 16597617
- FGFR2 (Fibroblast growth factor receptor 2): listed by CellTalkDB, EMBRACE (via LIANA), LIANA consensus, LRdb, NicheNet v1, NicheNet v2, OmniPath ligrecextra, Pavlicev 2017, Ramilowski 2015, iTALK; putative; growth factor; PMID 16597617
- FGFR3 (Fibroblast growth factor receptor 3): listed by CellTalkDB, EMBRACE (via LIANA), LIANA consensus, LRdb, NicheNet v1, NicheNet v2, OmniPath ligrecextra, Pavlicev 2017, Ramilowski 2015, iTALK; putative; growth factor; PMID 16597617
- FGFR4 (Fibroblast growth factor receptor 4): listed by CellTalkDB, EMBRACE (via LIANA), LIANA consensus, LRdb, NicheNet v1, NicheNet v2, OmniPath ligrecextra, Pavlicev 2017, Ramilowski 2015, iTALK; putative; growth factor; PMID 16597617
- EGFR (Epidermal growth factor receptor): listed by CellTalkDB, EMBRACE (via LIANA), LIANA consensus, LRdb, NicheNet v2, OmniPath ligrecextra, Ramilowski 2015, iTALK; putative; stimulation; growth factor; PMID 32196115
- PRNP (Alternative prion protein): listed by NicheNet v1; predicted
- SCN10A (Sodium channel protein type 10 subunit alpha): listed by NicheNet v2
- SCN11A (Sodium channel protein type 11 subunit alpha): listed by NicheNet v2
- SCN1A (Sodium channel protein type 1 subunit alpha): listed by NicheNet v2
- SCN2A (Sodium channel protein type 2 subunit alpha): listed by NicheNet v2
- SCN3A (Sodium channel protein type 3 subunit alpha): listed by NicheNet v2
- SCN4A (Sodium channel protein type 4 subunit alpha): listed by NicheNet v2
- SCN9A (Sodium channel protein type 9 subunit alpha): listed by NicheNet v2